7,8-dihydroneopterin triphosphate biosynthesis in Nitrosospira multiformis (strain ATCC 25196 / NCIMB 11849 / C 71)

Class: Cofactor biosynthesis

Sub-pathway: 7,8-dihydroneopterin triphosphate from GTP
Step 1 of 1: GTP cyclohydrolase 1, gene folE (Nmul_A2419), UniProt Q2Y6B3, EC 3.5.4.16
  GTP + H2O = 7,8-dihydroneopterin 3'-triphosphate + formate + H(+) [RHEA:17473]
  Evidence for the pathway: by sequence model
Step 1 of 1: GTP cyclohydrolase FolE2, gene folE2 (Nmul_A0237), UniProt Q2YCH6, EC 3.5.4.16
  GTP + H2O = 7,8-dihydroneopterin 3'-triphosphate + formate + H(+) [RHEA:17473]
  Function: Converts GTP to 7,8-dihydroneopterin triphosphate.
  Evidence for the pathway: by sequence model
